# Beta-catenin destruction complex, Apc2 variant
Organism: Drosophila melanogaster
Complex Portal accession: CPX-2417

Phosphorylates cytoplasmic beta-catenin (arm, P18824) in the absence of WNT-signalling, thus positively controlling its continuous proteasome-mediated degradation. This constitutively suppresses the canonical Wnt signaling pathway by preventing the accumulation of cytoplasmic beta-catenin.

Gene Ontology: beta-catenin destruction complex (GO:0030877); negative regulation of canonical Wnt signaling pathway (GO:0090090); protein serine/threonine kinase activity (GO:0004674); beta-catenin binding (GO:0008013); proteasome-mediated ubiquitin-dependent protein catabolic process (GO:0043161)

Components:
sgg (Protein kinase shaggy, UniProt P18431)
CkIalpha (Casein kinase I isoform alpha, UniProt P54367)
Axn (Axin, UniProt Q9V407)
Apc2 (UniProt Q9Y1T2)

EC: 2.7.11.1
Rhea reactions: RHEA:17989, RHEA:46608
Evidence: biological system reconstruction evidence based on inference from background scientific knowledge used in manual assertion (ECO:0005547)
References: PMID 22174073, PMID 24931405